kaempferol triglucoside biosynthesis (MetaCyc pathway; reactions matched in BKMS-react)

1. UDPglucose + kaempferol = UDP + kaempferol 3-O-glucoside
   enzyme: anthocyanidin 3-O-glucosyltransferase (EC 2.4.1.115); flavanone 7-O-beta-glucosyltransferase (EC 2.4.1.185) [Homo sapiens UGT3A2; Mus musculus Ugt3a2]; flavonol 7-O-beta-glucosyltransferase (EC 2.4.1.237) [Arabidopsis thaliana UGT71C1, UGT71C4, UGT73B2, UGT74F1, UGT76E12, UGT89B1]; phlorizin synthase (EC 2.4.1.357); flavonol 3-O-glucosyltransferase (EC 2.4.1.91) [Arabidopsis thaliana UGT71B1, UGT71C1, UGT71C4, UGT71D1, UGT73B3, UGT73B4, UGT73B5, UGT78D2, UGT76E12, UGT89B1]
   note: flavonol 3-O-glucosyltransferase; natural substrates
   ids: KEGG R06611; MetaCyc RXN1F-461; BRENDA BS323091
2. UDP-glucose + kaempferol 3-O-beta-D-glucoside = UDP + kaempferol 3-O-beta-D-glucosyl-(1-2)-beta-D-glucoside
   enzyme: flavonol-3-O-glucoside glucosyltransferase (EC 2.4.1.239); anthocyanidin 3-O-glucoside 2''-O-glucosyltransferase (EC 2.4.1.297)
   note: flavonol-3-O-glucoside glucosyltransferase; natural substrates
   ids: KEGG R06804; MetaCyc RXN-8289; BRENDA BS374840
3. UDP-alpha-D-glucose + kaempferol 3-O-beta-D-glucosyl-(1->2)-beta-D-glucoside = kaempferol 3-O-beta-D-glucosyl-(1->2)-glucosyl-(1->2)-beta-D-glucoside + UDP
   enzyme: flavonol-3-O-glycoside glucosyltransferase (EC 2.4.1.240)
   note: natural substrates
   ids: MetaCyc RXN-8290
4. (E)-4-coumaroyl-CoA + kaempferol 3-O-beta-D-glucosyl-(1->2)-glucosyl-(1->2)-beta-D-glucoside = kaempferol 3-O-[6-(4-coumaroyl)-beta-D-glucosyl-(1->2)-glucosyl-(1->2)-beta-D-glucoside + coenzyme A
   enzyme: flavonol-3-O-triglucoside O-coumaroyltransferase (EC 2.3.1.173)
   note: natural substrates
   ids: MetaCyc RXN-8291
Gene names in square brackets are Swiss-Prot proteins with that EC number.